Resistance-associated BTK (C481) mutation and possibilities of its overcoming in ibrutinib-treated CLL patients
Resistance-Associated Mutations in Chronic Lymphocytic Leukemia Patients Treated With Novel Agents. Lenka Sedlarikova, et al. Front Oncol. 2020;10:894. PMC7330112, Figure 5

Resistance-associated BTK (C481) mutation and possibilities of its overcoming in ibrutinib-treated CLL patients. (A) After the occurrence of BTK (C481) mutation, ibrutinib does not bind to BTK causing the loss of its therapeutic effect leading to BCR and NF-kB pathway activation, both signaling pathways pivotal for maintenance and proliferation of CLL cells. Additionally, activating mutations in PLCG2 gene may result in continuous BCR signaling independently on BTK activation. To overcome the resistance by mutations in BTK/PLCG2 genes, other pathways may be targeted. (B) Idelalisib targets phosphatidylinositol 3-kinase (PI3K), resulting in the downregulation of PI3K/mTOR signaling pathway, irrespectively on the BTK mutation status. (C) Venetoclax targets BCL-2, thus leading to the apoptosis of CLL cells. As the previous treatment with BCR inhibitors results in an increased dependence on BCL-2 expression together with the fact that venetoclax complements ibrutinib-mediated apoptosis, a deep therapeutic effect on venetoclax is achieved.

Candidate Homo sapiens genes, from OCR of the figure and alias matching: CD19, BCR, LYN, BTK, SYK, PLCG2, BLNK, MTOR, BCL2
